MNXR123357: reaction in the MetaNetX namespace

Reaction: diphosphate (MNXM11) + H(+) (MNXM1) + AMP (MNXM728294) + [a protein chain elongation factor EF-P]-N-(beta-L-lysyl)-L-lysine34 (MNXM97438) = D-beta-lysine (MNXM13753) + ATP (MNXM3) + a [protein chain elongation factor P]-L-lysine34 (MNXM97703)
Mass and charge balanced.
Compounds:
- diphosphate (MNXM11; chebi:33019), HO7P2, charge -3, SMILES [H]OP(=O)([O-])OP(=O)([O-])[O-]
- H(+) (MNXM1; mnx:PROTON), H, charge 1, SMILES [H+]
- AMP (MNXM728294; chebi:456215), C10H12N5O7P, charge -2, SMILES NC1=NC=NC2=C1N=CN2[C@@H]1O[C@H](COP(=O)([O-])[O-])[C@@H](O)[C@H]1O
- [a protein chain elongation factor EF-P]-N-(beta-L-lysyl)-L-lysine34 (MNXM97438; metacycM:EF-P-lysyl-lysine), C12H26N4O2*2, charge 2, SMILES [*]N[C@@H](CCCNC(=O)C[C@H]([NH3+])CCC[NH3+])CC([*])=O
- D-beta-lysine (MNXM13753; chebi:84138), C6H15N2O2, charge 1, SMILES [NH3+]CCC[C@@H]([NH3+])CC(=O)[O-]
- ATP (MNXM3; chebi:30616), C10H12N5O13P3, charge -4, SMILES NC1=NC=NC2=C1N=CN2[C@@H]1O[C@H](COP(=O)([O-])OP(=O)([O-])OP(=O)([O-])[O-])[C@@H](O)[C@H]1O
- a [protein chain elongation factor P]-L-lysine34 (MNXM97703; metacycM:EF-P-L-lysine), C6H13N2O*2, charge 1, SMILES [*]N[C@@H](CCCC[NH3+])C([*])=O
EC numbers: 6.3.2

The same reaction in each source database:
- MetaCyc RXN0-6999: a [protein chain elongation factor P]-L-lysine34 + (R)-beta-lysine + ATP => [a protein chain elongation factor EF-P]-N-(beta-L-lysyl)-L-lysine34 + AMP + diphosphate + H+
